EYA1 (EYA transcriptional coactivator and phosphatase 1)
Homo sapiens, DEPOD

Protein substrates and sites (2):
- H2AX (H2A.X variant histone): Tyr-143 QASQEy----- (in vitro and in vivo); PMID 19351884, 19234442
- POLR2A (RNA polymerase II subunit A): (in vitro); PMID 14628042
